MNXR129939: thioredoxin-disulfide reductase (NADPH)

Reaction: 2 H(+) + 9,10-phenanthroquinone + 2 NADPH = 2 NADP(+) + (9S,10S)-9,10-dihydrophenanthrene-9,10-diol
Mass and charge balanced.
Compounds:
- H(+) (MNXM1; mnx:PROTON), H, charge 1, SMILES [H+]
- 9,10-phenanthroquinone (MNXM39499; chebi:37454), C14H8O2, charge 0, SMILES O=C1C(=O)C2=C(C=CC=C2)C2=CC=CC=C12
- NADPH (MNXM738702; chebi:57783), C21H26N7O17P3, charge -4, SMILES NC(=O)C1=CN([C@@H]2O[C@H](COP(=O)([O-])OP(=O)([O-])OC[C@H]3O[C@@H](N4C=NC5=C4N=CN=C5N)[C@H](OP(=O)([O-])[O-])[C@@H]3O)[C@@H](O)[C@H]2O)C=CC1
- NADP(+) (MNXM5; chebi:58349), C21H25N7O17P3, charge -3, SMILES NC(=O)C1=CC=C[N+]([C@@H]2O[C@H](COP(=O)([O-])OP(=O)([O-])OC[C@H]3O[C@@H](N4C=NC5=C4N=CN=C5N)[C@H](OP(=O)([O-])[O-])[C@@H]3O)[C@@H](O)[C@H]2O)=C1
- (9S,10S)-9,10-dihydrophenanthrene-9,10-diol (MNXM6530; chebi:28951), C14H12O2, charge 0, SMILES O[C@H]1C2=C(C=CC=C2)C2=C(C=CC=C2)[C@@H]1O
EC numbers: 1.8.1.9 (thioredoxin-disulfide reductase (NADPH))

The same reaction in each source database:
- SABIO-RK 10674: 2 H+ + 2 NADPH + 9,10-Phenanthroquinone = 2 NADP+ + trans-9(S),10(S)-Dihydrodiolphenanthrene
